NAD(+) biosynthesis in Erythrobacter litoralis (strain HTCC2594)

Class: Cofactor biosynthesis

Sub-pathway: deamido-NAD(+) from nicotinate D-ribonucleotide
Step 1 of 1: Probable nicotinate-nucleotide adenylyltransferase, gene nadD (ELI_13225), UniProt Q2N6F4, EC 2.7.7.18
  nicotinate beta-D-ribonucleotide + ATP + H(+) = deamido-NAD(+) + diphosphate [RHEA:22860]
  Evidence for the pathway: by sequence model
